MNXR134650: reaction in the MetaNetX namespace

Reaction: 2 malonyl-CoA + 5 methylmalonyl-CoA + propanoyl-CoA = 7 CO2 + 8 CoA + tylactone
Not balanced or not checked.

The same reaction in each source database:
- ModelSEED rxn04309: 2 Malonyl-CoA + Propionyl-CoA + 5 Methylmalonyl-CoA = 8 CoA + 7 CO2 + Tylactone
